Protein: Cdk1 (cyclin dependent kinase 1)
Species: Mus musculus
Database: PhosphoSitePlus regulatory sites
Protein type: Cell cycle regulation; EC 2.7.11.22; EC 2.7.11.23; KINASE; Kinase, protein; Motility/polarity/chemotaxis; Protein kinase, CMGC; Protein kinase, Ser/Thr (non-receptor)
UniProt: P11440

Modified sites with a known effect (3):
- T14 phosphorylation: IEKIGEGtYGVVYKG | domain Pkinase | function: enzymatic activity, inhibited | process: cell cycle regulation | PMID 1655417
- Y15 phosphorylation: EKIGEGTyGVVYKGR | domain Pkinase | function: enzymatic activity, inhibited | process: cell cycle regulation; carcinogenesis, induced; carcinogenesis, inhibited; carcinogenesis, altered; cell growth, inhibited; cell growth, induced; cell growth, altered | PMID 11500387; 1655417; 17554083; 19917613; 32209571; 33761914; 35508654; 36116740; 36223752; 36959566
- T161 phosphorylation: GIPIRVYtHEVVTLW | domain Pkinase | function: phosphorylation; enzymatic activity, induced | process: cell cycle regulation; carcinogenesis, induced; carcinogenesis, altered; apoptosis, inhibited; cell growth, altered | note: induces Rb phosphorylation | PMID 33761914; 35508654; 35694267
